Reaction: NADH + 2-methyl-3-oxobutanoyl-CoA + H(+) = (2S,3S)-3-hydroxy-2-methylbutanoyl-CoA + NAD(+)
Mass and charge balanced.
Compounds:
- NADH (MNXM10; chebi:57945), C21H27N7O14P2, charge -2, SMILES NC(=O)C1=CN([C@@H]2O[C@H](COP(=O)([O-])OP(=O)([O-])OC[C@H]3O[C@@H](N4C=NC5=C4N=CN=C5N)[C@H](O)[C@@H]3O)[C@@H](O)[C@H]2O)C=CC1
- 2-methyl-3-oxobutanoyl-CoA (MNXM1104585; chebi:57335), C26H38N7O18P3S, charge -4, SMILES CC(=O)C(C)C(=O)SCCNC(=O)CCNC(=O)[C@H](O)C(C)(C)COP(=O)([O-])OP(=O)([O-])OC[C@H]1O[C@@H](N2C=NC3=C2N=CN=C3N)[C@H](O)[C@@H]1OP(=O)([O-])[O-]
- H(+) (MNXM1; mnx:PROTON), H, charge 1, SMILES [H+]
- (2S,3S)-3-hydroxy-2-methylbutanoyl-CoA (MNXM1364015; chebi:57312), C26H40N7O18P3S, charge -4, SMILES C[C@H](O)[C@H](C)C(=O)SCCNC(=O)CCNC(=O)[C@H](O)C(C)(C)COP(=O)([O-])OP(=O)([O-])OC[C@H]1O[C@@H](N2C=NC3=C2N=CN=C3N)[C@H](O)[C@@H]1OP(=O)([O-])[O-]
- NAD(+) (MNXM8; chebi:57540), C21H26N7O14P2, charge -1, SMILES NC(=O)C1=CC=C[N+]([C@@H]2O[C@H](COP(=O)([O-])OP(=O)([O-])OC[C@H]3O[C@@H](N4C=NC5=C4N=CN=C5N)[C@H](O)[C@@H]3O)[C@@H](O)[C@H]2O)=C1

The same reaction in each source database:
- BiGG: H+ + Nicotinamide adenine dinucleotide - reduced + 2-Methyl-3-acetoacetyl-CoA = Nicotinamide adenine dinucleotide + (S)-3-Hydroxy-2-methylbutyryl-CoA
- KEGG: (2S,3S)-3-Hydroxy-2-methylbutanoyl-CoA + NAD+ <=> 2-Methylacetoacetyl-CoA + NADH + H+
- MetaCyc: NAD+ + (2S,3S)-3-hydroxy-2-methylbutanoyl-CoA <=> H+ + NADH + 2-methylacetoacetyl-CoA
- Rhea: (2S,3S)-3-hydroxy-2-methylbutanoyl-CoA + NAD(+) = 2-methyl-3-oxobutanoyl-CoA + NADH + H(+)
- SABIO-RK: NAD+ + (2S,3S)-3-Hydroxy-2-methylbutanoyl-CoA = NADH + H+ + 2-Methylacetoacetyl-CoA
- ModelSEED: NAD + 2-methyl-3-hydroxy-butyryl-CoA = NADH + H+ + 2-Methylacetoacetyl-CoA
- VMH: Nicotinamide adenine dinucleotide + (2S,3S)-3-hydroxy-2-methylbutanoyl-CoA(4-) => h + Nicotinamide adenine dinucleotide - reduced + 2-methylacetoacetyl-CoA(4-)

Names: 3 hydroxyacyl CoA dehydrogenase 2 Methylacetoacetyl CoA; (2S,3S)-3-hydroxy-2-methylbutanoyl-CoA:NAD+ oxidoreductase; 2-methyl-3-hydroxy-butyryl CoA dehydrogenase; 2-methyl-3-hydroxybutyryl coenzyme A dehydrogenase; 3-hydroxy-2-methylbutyryl-CoA dehydrogenase; 3-hydroxy-2-methylbutyryl-CoA-dehydrogenase; 3-hydroxyacyl-CoA dehydrogenase (2-Methylacetoacetyl-CoA); 3_hydroxy_2_methylbutyryl_CoA_dehydrogenase; R04203; rxn1_x; R_HMNOS; 3-hydroxyacyl-CoA dehydrogenase
EC numbers: 1.1.1.178 (3-hydroxy-2-methylbutyryl-CoA dehydrogenase); 1.1.1.35 (3-hydroxyacyl-CoA dehydrogenase)
Source identifiers: BiGG HACD9, BiGG HACD9m, KEGG R04203, MetaCyc 1.1.1.178-RXN, Rhea 13281, SABIO-RK 3919, ModelSEED rxn02933, ModelSEED rxn31839, ModelSEED rxn35545, VMH HACD9, VMH HACD9m
MetaNetX MNXR188214
